cardiolipin tetraoctadec-11-enoyl (cpd15431) in ModelSEED biochemistry

formula C81H148O17P2, charge -2, mass 1454.0

Synonyms: cardiolipin (tetraoctadec-11-enoyl, n-C18:1)

BiGG clpn181

Formed in:
- 2 Phosphatidylglycerol dioctadec-11-enoyl <=> Glycerol + cardiolipin tetraoctadec-11-enoyl (rxn08232)
Consumed in:
- H2O + cardiolipin tetraoctadec-11-enoyl <=> 1,2-dioctadec-11-enoyl-sn-glycerol 3-phosphate + Phosphatidylglycerol dioctadec-11-enoyl (rxn08225)